Simplified representation of the enrichment of different expressed flavonoid biosynthetic pathway genes of A
Genomic Survey, Transcriptome, and Metabolome Analysis of Apocynum venetum and Apocynum hendersonii to Reveal Major Flavonoid Biosynthesis Pathways. Gang Gao, et al. Metabolites. 2019 Dec;9(12):296. PMC6950674, Figure 4

Simplified representation of the enrichment of different expressed flavonoid biosynthetic pathway genes of A. venetum vs. A. hendersonii. (4CL, Coumarate Coenzyme A Ligase; PAL, Phenylalanine ammonialyase; 4CH, Cinnamic acid 4-hydroxylase; CHI, Chalcone isomerase; CHS, Chalcone synthase; F3H, Flavonol 3-hydroxylase; ANR, Anthocyanidin reductase; DFR, Dihydroflavonol 4-reductase; CYP75A, Subfamily of cytocrome P450; UGT, Flavonoid 3-O-glucosyltransferase; ANS, Anthocyanidin synthase).

Possible Homo sapiens genes, matched automatically to the figure's text: LYST, CHRDL1
